Organism: Bos taurus
Type: enzyme
General function: Energy production and conversion
Specific function: Cytochrome c oxidase is the component of the respiratory chain that catalyzes the reduction of oxygen to water. Subunits 1-3 form the functional core of the enzyme complex. CO I is the catalytic subunit of the enzyme. Electrons originating in cytochrome c are transferred via the copper A center of subunit 2 and heme A of subunit 1 to the bimetallic center formed by heme A3 and copper B.

## Associated metabolites
Copper; Heme

## Pathways
Energy metabolism; Oxidative phosphorylation

Protein: Cytochrome c oxidase subunit 1 (gene COX1, UniProt Q6QTG9, BMDBP00033)